methylglyoxal degradation V (MetaCyc pathway; reactions matched in BKMS-react)

- lactaldehyde dehydrogenase (EC 1.2.1.22) [Escherichia coli K-12 aldA]; aldehyde dehydrogenase (NAD+) (EC 1.2.1.3) [Homo sapiens ALDH1A1, ALDH1B1, ALDH3A2, ALDH3B2, ALDH7A1, ALDH9A1, ALDH2; Mus musculus Aldh1a1, Aldh1a7, Aldh1b1, Aldh3a2, Aldh3b2, Aldh3b3, Aldh7a1, Aldh9a1, Aldh2; Saccharomyces cerevisiae S288C ALD2, ALD3, HFD1; Arabidopsis thaliana ALDH22A1, ALDH2B4, ALDH2B7, ALDH2C4, ALDH3F1, ALDH3H1, ALDH3I1, ALDH7B4; Bacillus subtilis subsp. subtilis str. 168 ywdH, aldX, dhaS, aldY]: (S)-lactaldehyde + NAD+ + H2O = (S)-lactate + NADH + H+
   note: natural substrates
   ids: KEGG R01446; MetaCyc LACTALDDEHYDROG-RXN; SABIO-RK 164; BRENDA BR29393
- 2-oxoaldehyde dehydrogenase (NADP+) (EC 1.2.1.49); glycerol 2-dehydrogenase (NADP+) (EC 1.1.1.156) [Saccharomyces cerevisiae S288C GCY1]; alcohol dehydrogenase (NADP+) (EC 1.1.1.2) [Homo sapiens AKR1A1, AKR7A3; Mus musculus Akr1a1; Saccharomyces cerevisiae S288C ADH6, ADH7, YPR1; Escherichia coli K-12 ahr, dkgA, dkgB, gpr, yahK, yeaE, yqhD]; aldose reductase (EC 1.1.1.21) [Homo sapiens AKR1B1; Mus musculus Akr1b7, Akr1b8, Akr1b1; Saccharomyces cerevisiae S288C GRE3]; methylglyoxal reductase (NADPH) (EC 1.1.1.283) [Saccharomyces cerevisiae S288C GRE2; Bacillus subtilis subsp. subtilis str. 168 yvgN]; alcohol dehydrogenase [NAD(P)+] (EC 1.1.1.71) [Homo sapiens CBR1; Mus musculus Cbr1]; glycerol dehydrogenase (NADP+) (EC 1.1.1.72); methylglyoxal reductase (NADH) (EC 1.1.1.78) [Saccharomyces cerevisiae S288C ADH1]: (S)-lactaldehyde + NADP+ = 2-oxopropanal + NADPH + H+
   note: natural substrates
   ids: KEGG R02260; MetaCyc 1.1.1.283-RXN; SABIO-RK 550,9214; BRENDA BR48480,BS139557
- L-lactate dehydrogenase (cytochrome) (EC 1.1.2.3) [Saccharomyces cerevisiae S288C CYB2]: (S)-lactate + oxidized c-type cytochrome = pyruvate + reduced c-type cytochrome + H+
   note: natural substrates, generic, protein
   ids: MetaCyc L-LACTATE-DEHYDROGENASE-CYTOCHROME-RXN
Gene names in square brackets are Swiss-Prot proteins with that EC number.